Causal activity model. Organism: Homo sapiens.

1. alpha2-adrenergic receptor activity, enabled by ADRA2A [PMID 27376152, PMID 35245122]
   input: GNAO1 [PMID 35245122]
   occurs in: plasma membrane [PMID 29069590]
   part of: adenylate cyclase-inhibiting adrenergic receptor signaling pathway [PMID 35245122]
   small-molecule activator (+): (R)-adrenaline(1+)
   directly positively regulates (+) step 2 (GNAO1 G protein activity) [PMID 37963465]
2. G protein activity, enabled by GNAO1 [GO_REF:0000024]
   occurs in: cytoplasmic side of plasma membrane [PMID 33408414]
   part of: adenylate cyclase-inhibiting G protein-coupled receptor signaling pathway [PMID 29925951]
   directly negatively regulates (-) step 3 (ADCY6 adenylate cyclase activity) [GO_REF:0000024]
3. adenylate cyclase activity, enabled by ADCY6 [PMID 17916776, PMID 23842570]
   output: 3',5'-cyclic AMP [PMID 17916776, PMID 23842570]
   part of: adenylate cyclase-inhibiting G protein-coupled receptor signaling pathway [GO_REF:0000024]

Gene products: ADCY6, ADRA2A, GNAO1

Model: Signaling by adrenaline mediated by ADRA2A receptor via G-alpha-o (inhibitory) (Human)